PPP3CA: innate immunity interactions
Curated in InnateDB. Organism: Homo sapiens.

Complex of 12 interactors (physical association). anti tag coimmunoprecipitation, epithelial cell, embryonic kidney cell line, PMID 21903422
PPP3CA interacts with FKBP8 (physical association; PPP3CA as inhibitor, FKBP8 as enzyme). coimmunoprecipitation, epithelial cell, cervical cancer cell line, PMID 12510191